Mtpap (MGI:MGI:1914690)
Organism: Mus musculus
Type: Gene Ontology causal activity model

Other statements:
- Mtpap (located in mitochondrion) [PMID 18614015]